L-leucine biosynthesis in Paracidovorax citrulli (strain AAC00-1) (Acidovorax citrulli)

Class: Amino-acid biosynthesis

Sub-pathway: L-leucine from 3-methyl-2-oxobutanoate
Step 1 of 4: 2-isopropylmalate synthase, gene leuA (Aave_3108), UniProt A1TRT4, EC 2.3.3.13
  3-methyl-2-oxobutanoate + acetyl-CoA + H2O = (2S)-2-isopropylmalate + CoA + H(+) [RHEA:21524]
  Cofactors: Mn(2+)
  Location: Cytoplasm
  Function: Catalyzes the condensation of the acetyl group of acetyl-CoA with 3-methyl-2-oxobutanoate (2-ketoisovalerate) to form 3-carboxy-3-hydroxy-4-methylpentanoate (2-isopropylmalate).
  Evidence for the pathway: by sequence model
Step 2 of 4: 3-isopropylmalate dehydratase large subunit, gene leuC (Aave_1223), UniProt A1TLH6, EC 4.2.1.33
  (2R,3S)-3-isopropylmalate = (2S)-2-isopropylmalate [RHEA:32287]
  Cofactors: [4Fe-4S] cluster
  Function: Catalyzes the isomerization between 2-isopropylmalate and 3-isopropylmalate, via the formation of 2-isopropylmaleate.
  Evidence for the pathway: by sequence model
Step 2 of 4: 3-isopropylmalate dehydratase small subunit, gene leuD (Aave_1222), UniProt A1TLH5, EC 4.2.1.33
  (2R,3S)-3-isopropylmalate = (2S)-2-isopropylmalate [RHEA:32287]
  Function: Catalyzes the isomerization between 2-isopropylmalate and 3-isopropylmalate, via the formation of 2-isopropylmaleate.
  Evidence for the pathway: by sequence model
